5-Cholestene (cpd03207) in ModelSEED biochemistry

formula C27H46, charge 0, mass 370.0; SMILES CC(C)CCC[C@@H](C)[C@H]1CC[C@H]2[C@@H]3CC=C4CCCC[C@]4(C)[C@H]3CC[C@]12C; InChIKey DTGDZMYNKLTSKC-HKQCOZBKSA-N

Synonyms: Cholest-5-ene

KEGG C05416

Consumed in:
- NADPH + O2 + H+ + 5-Cholestene => H2O + NADP + 5,6beta-Epoxy-5beta-cholestane (rxn03277, EC 1.14.13.-)
- NADPH + 5-Cholestene <=> H2O + NADP + 5,6beta-Epoxy-5alpha-cholestane (rxn06786, EC 1.14.13.-)
- NADPH + O2 + H+ + 5-Cholestene => H2O + NADP + 5,6alpha-Epoxy-5alpha-cholestane (rxn11621, EC 1.14.13.-)